probable TonB-dependent receptor (PA2335); also called optO

Organism: Pseudomonas aeruginosa PAO1
Location: Outer Membrane
General function: transport
Specific function: transporter activity, receptor activity

Gene Ontology:
Component: membrane
Function: transporter activity; receptor activity
Process: transport